Fusion glycoprotein F0 (gene F, UniProt P11209, HMDBP14051)

Organism: Human respiratory syncytial virus strain RSS-2
Specific function: Inactive precursor that is cleaved at two sites by a furin-like protease to give rise to the mature F1 and F2 fusion glycoproteins.Class I viral fusion protein. Under the current model, the protein has at least 3 conformational states: pre-fusion native state, pre-hairpin intermediate state, and post-fusion hairpin state. During viral and plasma cell membrane fusion, the coiled coil regions assume a trimer-of-hairpins structure, positioning the fusion peptide in close proximity to the C-terminal region of the ectodomain. The formation of this structure appears to drive apposition and subsequent fusion of viral and cellular membranes leading to delivery of the nucleocapsid into the cytoplasm. This fusion is pH independent and occurs at the plasma or endosomal membrane. The trimer of F1-F2 (F protein) also facilitates the attachment to host cell by binding to host heparan sulfate. F protein is involved in the entry into the host cell through the interaction with host IGFR1. This interaction activates PRKCZ/PKCzeta that recruits host NCL/nucleolin to the apical cell surface where it can bind fusion glycoprotein F1. Later in infection, F protein expressed at the plasma membrane of infected cells can mediate fusion with adjacent cells to form syncytia, a cytopathic effect that could lead to tissue necrosis. F protein may trigger p53-dependent apoptosis.Major determinant of the species specificity of RSV infection. The trimer of F1-F2 (F protein) also facilitates the attachment to host cell by binding to host heparan sulfate. F protein is involved in the entry into the host cell through the interaction with host IGFR1. This interaction activates PRKCZ/PKCzeta that recruits host NCL/nucleolin to the apical cell surface where it can bind fusion glycoprotein F1. Later in infection, F protein expressed at the plasma membrane of infected cells can mediate fusion with adjacent cells to form syncytia, a cytopathic effect that could lead to tissue necrosis. F protein seems to trigger p53-dependent apoptosis.
Domains: Fusion_gly (PF00523)

Associated metabolites:
PKCzeta

Gene Ontology:
Biological process: viral entry into host cell via membrane fusion with the plasma membrane; entry receptor-mediated virion attachment to host cell; positive regulation of syncytium formation by virus
Cellular component: virion membrane; host cell Golgi membrane; host cell plasma membrane; viral envelope; integral to membrane

References:
PMID 3681264, PMID 11106388